Protein lipoylation via endogenous pathway in Chlorobaculum tepidum (strain ATCC 49652 / DSM 12025 / NBRC 103806 / TLS) (Chlorobium tepidum)

Class: Protein modification

Sub-pathway: protein N(6)-(lipoyl)lysine from octanoyl-[acyl-carrier-protein]
Step 2 of 2: Lipoyl synthase, gene lipA (CT1078), UniProt Q8KDH2, EC 2.8.1.8
  [[Fe-S] cluster scaffold protein carrying a second [4Fe-4S](2+) cluster] + N(6)-octanoyl-L-lysyl-[protein] + 2 oxidized [2Fe-2S]-[ferredoxin] + 2 S-adenosyl-L-methionine + 4 H(+) = [[Fe-S] cluster scaffold protein] + N(6)-[(R)-dihydrolipoyl]-L-lysyl-[protein] + 4 Fe(3+) + 2 hydrogen sulfide + 2 5'-deoxyadenosine + 2 L-methionine + 2 reduced [2Fe-2S]-[ferredoxin] [RHEA:16585]
  Cofactors: [4Fe-4S] cluster
  Location: Cytoplasm
  Evidence for the pathway: by sequence model
